A drug

Properties:
  Formula: HCl
  Exact mass: 35.9767
  Mol weight: 36.46

Efficacy:
  Pharmaceutic aid (acidifying agent)

This drug is Hydrochloric acid (JP18/USP).
KEGG drug D02057

Classification:
  Anatomical Therapeutic Chemical (ATC) classification > A ALIMENTARY TRACT AND METABOLISM > A09 DIGESTIVES, INCL. ENZYMES > A09A DIGESTIVES, INCL. ENZYMES > A09AB Acid preparations > A09AB03 Hydrochloric acid
  Anatomical Therapeutic Chemical (ATC) classification > B BLOOD AND BLOOD FORMING ORGANS > B05 BLOOD SUBSTITUTES AND PERFUSION SOLUTIONS > B05X I.V. SOLUTION ADDITIVES > B05XA Electrolyte solutions > B05XA13 Hydrochloric acid
  Therapeutic category of drugs in Japan > 7  Agents not mainly for therapeutic purpose > 71  Dispensing medicines > 719  Miscellaneous > 7190  Miscellaneous
  Drugs listed in the Japanese Pharmacopoeia > Chemicals

Comment:
  Same as: C01327
  Therapeutic category: 7190
  ATC code: A09AB03 B05XA13
  Chemical structure group: DG00110
  Product (DG00110): D02057<JP> D04390<JP>

Cross-references:
  CAS: 7647-01-0
  PubChem: 7849119
  ChEBI: 17883
  NIKKAJI: J3.745A
